TMED1
Organism: Homo sapiens
Identifier: Q13445
Protein name: Transmembrane emp24 domain-containing protein 1

Regulation collected from pathway and interaction resources:
- Binding partners, no direction known: SMAD3 [HPRD, SPIKE; PMID 15231748, 16189514]

Intercellular roles and location: cell surface, intracellular, plasma membrane, plasma membrane transmembrane, transmembrane, transmembrane predicted